NAD(+) biosynthesis in Oceanobacillus iheyensis (strain DSM 14371 / CIP 107618 / JCM 11309 / KCTC 3954 / HTE831)

Class: Cofactor biosynthesis

Sub-pathway: deamido-NAD(+) from nicotinate D-ribonucleotide
Step 1 of 1: Probable nicotinate-nucleotide adenylyltransferase, gene nadD (OB1985), UniProt Q8EPV1, EC 2.7.7.18
  nicotinate beta-D-ribonucleotide + ATP + H(+) = deamido-NAD(+) + diphosphate [RHEA:22860]
  Function: Catalyzes the reversible adenylation of nicotinate mononucleotide (NaMN) to nicotinic acid adenine dinucleotide (NaAD).
  Evidence for the pathway: by sequence model

Sub-pathway: NAD(+) from deamido-NAD(+) (ammonia route)
Step 1 of 1: NH(3)-dependent NAD(+) synthetase, gene nadE (OB0387), UniProt Q8ET75, EC 6.3.1.5
  deamido-NAD(+) + NH4(+) + ATP = AMP + diphosphate + NAD(+) + H(+) [RHEA:21188]
  Function: Catalyzes the ATP-dependent amidation of deamido-NAD to form NAD. Uses ammonia as a nitrogen source.
  Evidence for the pathway: by sequence model
